compound 7 [PMID: 31955578]
Type: synthetic organic

Targets:
1. mechanistic target of rapamycin kinase [MTOR] (inhibitor, inhibition, selective; pIC50 8.2; human; PMID 31955578)
2. phosphatidylinositol-4,5-bisphosphate 3-kinase catalytic subunit alpha [PIK3CA] (inhibitor, inhibition; pIC50 5.7; human; PMID 31955578)
3. phosphatidylinositol-4,5-bisphosphate 3-kinase catalytic subunit delta [PIK3CD] (inhibitor, inhibition; pIC50 5.8; human; PMID 31955578)